Pathway: L-isoleucine biosynthesis
Organism: Microcystis aeruginosa (strain NIES-843 / IAM M-2473)

Class: Amino-acid biosynthesis

Sub-pathway: L-isoleucine from 2-oxobutanoate
Step 2 of 4: Ketol-acid reductoisomerase (NADP(+)), gene ilvC (MAE_09700), UniProt B0JRP2, EC 1.1.1.86
  (2R)-2,3-dihydroxy-3-methylbutanoate + NADP(+) = (2S)-2-acetolactate + NADPH + H(+) [RHEA:22068]
  (2R,3R)-2,3-dihydroxy-3-methylpentanoate + NADP(+) = (S)-2-ethyl-2-hydroxy-3-oxobutanoate + NADPH + H(+) [RHEA:13493]
  Cofactors: Mg(2+)
  Evidence for the pathway: by sequence model
Step 3 of 4: Dihydroxy-acid dehydratase, gene ilvD (MAE_28670), UniProt B0JJP7, EC 4.2.1.9
  (2R)-2,3-dihydroxy-3-methylbutanoate => 3-methyl-2-oxobutanoate + H2O [RHEA:24809]
  (2R,3R)-2,3-dihydroxy-3-methylpentanoate => (S)-3-methyl-2-oxopentanoate + H2O [RHEA:27694]
  Cofactors: [2Fe-2S] cluster, Mg(2+)
  Function: Functions in the biosynthesis of branched-chain amino acids. Catalyzes the dehydration of (2R,3R)-2,3-dihydroxy-3-methylpentanoate (2,3-dihydroxy-3-methylvalerate) into 2-oxo-3-methylpentanoate (2-oxo-3-methylvalerate) and of (2R)-2,3-dihydroxy-3-methylbutanoate (2,3-dihydroxyisovalerate) into 2-oxo-3-methylbutanoate (2-oxoisovalerate), the penultimate precursor to L-isoleucine and L-valine, respectively.
  Evidence for the pathway: by sequence model
